Reaction: NADH + AKR4C9 <-> Enzyme-ligand complex (SABIO-RK)
MetaNetX Reaction: MNXR172794

Arabidopsis thaliana: With NAD(+) or NADP(+) as acceptor (EC 1.1.1), AKR4C9 (Q0PGJ6). Source: Characterization of two novel aldo-keto reductases from Arabidopsis: expression patterns, broad substrate specificity, and an open active-site structure suggest a role in toxicant metabolism following stress (PMID 19616008).
  AKR4C9 + NADH => Enzyme-ligand complex